hyaABCDEF
Escherichia coli K-12 MG1655, RegulonDB 14.5

Location: 1032139-1037606, forward strand
Promoter sequences: the transcription start is the capital letter

Genes in order:
1. hyaA (b0972): hydrogenase 1 small subunit
2. hyaB (b0973): hydrogenase 1 large subunit
3. hyaC (b0974): hydrogenase 1 cytochrome b subunit
4. hyaD (b0975): putative hydrogenase 1 maturation protease HyaD
5. hyaE (b0976): putative HyaA chaperone
6. hyaF (b0977): protein HyaF

Transcription units:
- hyaA, hyaB, hyaC, hyaD, hyaE, hyaF, from promoter hyaAp2 (sigma38), start -155 from hyaA, sequence aaaagataaatccacacagtttgtattgttttgtgcaaaagtttcactacgctttattaaCaatactttctggcgacgtgc; activated by YdeO, ArcA-phosphorylated, AppY; repressed by IscR, Fis, NarL-phosphorylated, NarP-phosphorylated; ends at a mapped terminator. Weak evidence, PMID 1856178, 21398637, 2180913, 10537212, 23065979.
- hyaA, hyaB, hyaC, hyaD, hyaE, hyaF, from promoter hyaAp (sigma70), start -155 from hyaA, sequence aaaagataaatccacacagtttgtattgttttgtgcaaaagtttcactacgctttattaaCaatactttctggcgacgtgc; activated by ArcA-phosphorylated, YdeO, AppY; repressed by IscR, NarP-phosphorylated, NarL-phosphorylated, Fis; ends at a mapped terminator. Weak evidence, PMID 1856178, 21398637, 2180913, 10537212, 23065979.
